# IZUMO1R
Organism: Homo sapiens
Protein name: Sperm-egg fusion protein Juno

Ligands in cell-cell communication lists:
IZUMO1 (Izumo sperm-egg fusion protein 1): listed by CellTalkDB, ConnectomeDB2025, LIANA consensus, NicheNet v2; PMID 27416963, 27309808, 30517645